ATP-dependent 6-phosphofructokinase (gene PFKA, UniProt Q1J694, HMDBP13030); also called ATP-PFK, Phosphofructokinase, Phosphohexokinase

Organism: Streptococcus pyogenes MGAS10750
EC: 2.7.1.11
Specific function: Catalyzes the phosphorylation of D-fructose 6-phosphate to fructose 1,6-bisphosphate by ATP, the first committing step of glycolysis.
Domains: PFK (PF00365)

Pathways
Biosynthesis of amino acids (map01230); Biosynthesis of secondary metabolites (map01110); Carbon metabolism (map01200); Fructose and mannose metabolism (map00051); Galactose metabolism (map00052); glycolysis; Glycolysis / Gluconeogenesis (map00010); Methane metabolism (map00680); Microbial metabolism in diverse environments (map01120); Pentose phosphate pathway (map00030); RNA degradation (map03018)

Gene Ontology
Biological process: fructose 6-phosphate metabolic process
Cellular component: cytoplasm
Molecular function: metal ion binding; ATP binding; 6-phosphofructokinase activity

References
PMID 16636287